A biosynthetic gene cluster
Organism: Nostoc sp. UHCC 0702 (NCBI taxon 2814655)
Biosynthetic class: NRPS, Type I; PKS
Locus: CP071065.1, positions 3593724-3685135
Annotation: completeness unknown, quality questionable.

Genes, in cluster order
- lxaM (JYQ62_16290, QSJ20131.1; 294 aa, - strand): Cupin-like domain
- lxaG (JYQ62_16295, QSJ20132.1; 305 aa, - strand): Cupin-like domain
- lxaE (JYQ62_16300, QSJ20133.1; 294 aa, - strand): polyketide synthase
- JYQ62_16305 (QSJ20134.1; 1195 aa, - strand): aminotransferase class III-fold pyridoxal phosphate-dependent enzyme. predicted role: biosynthetic, additional; domain order PKS_AT - PP-binding - Aminotran_3
- lxaC1 (JYQ62_16310, QSJ20135.1; 12486 aa, - strand): non-ribosomal peptide synthase. predicted role: biosynthetic; domain order Condensation_LCL - AMP-binding - PCP - Condensation_LCL - AMP-binding - PCP - Condensation_DCL - AMP-binding - PCP - Condensation_LCL - AMP-binding - PCP - Condensation_LCL - AMP-binding - PCP - Epimerization - TIGR01720 - Condensation_DCL - AMP-binding - PCP - Epimerization - TIGR01720 - Condensation_DCL - AMP-binding - PCP - Condensation_LCL - AMP-binding - PCP - Epimerization - TIGR01720 - Condensation_DCL - AMP-binding - PCP - Condensation_LCL - AMP-binding - PCP - Thioesterase
- lxaB (JYQ62_16315, QSJ20136.1; 474 aa, - strand): polyketide synthase. predicted role: biosynthetic, additional; domain order PKS_KS(Hybrid-KS)
- 3 (JYQ62_16320, QSJ20137.1; 46 aa, - strand): ORF
- lxaA2 (JYQ62_16325, QSJ20138.1; 88 aa, - strand): polyketide synthase. predicted role: biosynthetic, additional; domain order ACP
- lxaK1 (JYQ62_16330, QSJ20139.1; 5035 aa, - strand): non-ribosomal peptide synthase. predicted role: biosynthetic; domain order NRPS-COM_Nterm - Condensation_DCL - AMP-binding - PCP - Condensation_LCL - AMP-binding - PCP - Condensation_LCL - AMP-binding - PCP - Epimerization - TIGR01720 - Condensation_DCL - AMP-binding - PCP - Thioesterase
- lxaJ1 (JYQ62_16335, QSJ20140.1; 1607 aa, - strand): non-ribosomal peptide synthase. predicted role: biosynthetic; domain order Condensation_LCL - AMP-binding - PCP - Epimerization - TIGR01720 - NRPS-COM_Cterm
- lxaI1 (JYQ62_16355, QST87270.1; 7826 aa, - strand): non-ribosomal peptide synthase. predicted role: biosynthetic; domain order Condensation_LCL - AMP-binding - PCP - Condensation_LCL - AMP-binding - PCP - Epimerization - TIGR01720 - Condensation_DCL - AMP-binding - PCP - Condensation_LCL - AMP-binding - PCP - Epimerization - TIGR01720 - Condensation_DCL - AMP-binding - PCP - Condensation_LCL - AMP-binding - nMT - PCP

References: PMID 34085692, doi:10.1039/d1ob00772f

This cluster makes heinamide A1, heinamide A2, heinamide A3, heinamide B1 and 4 more (MIBiG BGC0002572).

Compounds
- heinamide A1: SMILES C/C=C1/NC(=O)[C@H](CO)NC(=O)C[C@@H](CCCCC)NC(=O)CNC(=O)[C@@H]2C[C@@H](O)CN2C(=O)[C@@H](CC2=CC=CC=C2)NC(=O)[C@H]([C@@H](C)CC)NC(=O)[C@@H](CC(C)C)NC(=O)[C@@H](CC2=CC=C(O)C=C2)NC(=O)[C@H](CO)NC(=O)[C@@H]2C[C@@H](O)CN2C1=O; database ids npatlas:NPA033109
- heinamide A2: SMILES C/C=C1/NC(=O)[C@H](CO)NC(=O)C[C@@H](CCCCC)NC(=O)CNC(=O)[C@@H]2C[C@@H](O)CN2C(=O)[C@@H](CC2=CC=CC=C2)NC(=O)[C@H]([C@@H](C)CC)NC(=O)[C@@H](CC(C)C)NC(=O)[C@@H](CC2=CC=C(O)C=C2)NC(=O)[C@H](CO)NC(=O)[C@@H]2CCCN2C1=O; bioactivity: antifungal at 200.0 µg/mL; database ids npatlas:NPA033110
- heinamide A3: SMILES C/C=C1/NC(=O)[C@H](CO)NC(=O)C[C@@H](CCCCC)NC(=O)CNC(=O)[C@@H]2CCCN2C(=O)[C@@H](CC2=CC=CC=C2)NC(=O)[C@H]([C@@H](C)CC)NC(=O)[C@@H](CC(C)C)NC(=O)[C@@H](CC2=CC=C(O)C=C2)NC(=O)[C@H](CO)NC(=O)[C@@H]2CCCN2C1=O; database ids npatlas:NPA033111
- heinamide B1: SMILES CCCC(O)C[C@@H]1CC(=O)N[C@@H]([C@H](C)CC)C(=O)N[C@H](C(O)C(C)C)C(=O)N[C@@H](CCOC(N)=O)C(=O)N[C@H](CC(C)C)C(=O)N[C@@H](CCC(N)=O)C(=O)N(C)[C@@H]([C@@H](C)CC)C(=O)N[C@H](C(O)CO)C(=O)N[C@H](C(C)C)C(=O)N2CC(C)[C@H](O)[C@H]2C(=O)N[C@H](CC2=CC=C(O)C=C2)C(=O)N[C@@H]([C@@H](C)O)C(=O)N1; database ids npatlas:NPA033112
- heinamide B2: SMILES CCCC(O)C[C@@H]1CC(=O)N[C@@H]([C@H](C)CC)C(=O)N[C@H](C(O)C(C)C)C(=O)N[C@@H](CCOC(N)=O)C(=O)N[C@H](CC(C)C)C(=O)N[C@@H](CCC(N)=O)C(=O)N(C)[C@@H]([C@@H](C)CC)C(=O)N[C@H](C(O)CO)C(=O)N[C@H](C(C)C)C(=O)N2CCC[C@H]2C(=O)N[C@H](CC2=CC=C(O)C=C2)C(=O)N[C@@H]([C@@H](C)O)C(=O)N1; database ids npatlas:NPA033113
- heinamide B3: SMILES CCCCC[C@@H]1CC(=O)N[C@@H]([C@H](C)CC)C(=O)N[C@H](C(O)C(C)C)C(=O)N[C@@H](CCOC(N)=O)C(=O)N[C@H](CC(C)C)C(=O)N[C@@H](CCC(N)=O)C(=O)N(C)[C@@H]([C@@H](C)CC)C(=O)N[C@H](C(O)CO)C(=O)N[C@H](C(C)C)C(=O)N2CCC[C@H]2C(=O)N[C@H](CC2=CC=C(O)C=C2)C(=O)N[C@@H]([C@@H](C)O)C(=O)N1; database ids npatlas:NPA033114
- heinamide B4: SMILES CCCCC[C@@H]1CC(=O)N[C@@H]([C@H](C)CC)C(=O)N[C@H](C(O)C(C)C)C(=O)N[C@@H](CCOC(N)=O)C(=O)N[C@H](CC(C)C)C(=O)N[C@@H](CCC(N)=O)C(=O)N(C)[C@@H]([C@@H](C)CC)C(=O)N[C@H](C(O)CO)C(=O)N[C@H](C(C)C)C(=O)N2CC(C)[C@H](O)[C@H]2C(=O)N[C@H](CC2=CC=C(O)C=C2)C(=O)N[C@@H]([C@@H](C)O)C(=O)N1; database ids npatlas:NPA033115
- heinamide B5: SMILES CCCC(O)C[C@@H]1CC(=O)N[C@@H]([C@H](C)CC)C(=O)N[C@H](C(O)C(C)C)C(=O)N[C@@H](CCOC(N)=O)C(=O)N[C@H](CC(C)C)C(=O)N[C@@H](CCC(N)=O)C(=O)N(C)[C@@H]([C@@H](C)CC)C(=O)N[C@H](C(O)CO)C(=O)N[C@H](C(C)C)C(=O)N2CC(C)C[C@H]2C(=O)N[C@H](CC2=CC=C(O)C=C2)C(=O)N[C@@H]([C@@H](C)O)C(=O)N1; database ids npatlas:NPA033116